Isopentenyl diphosphate biosynthesis via DXP pathway in Xanthomonas campestris pv. campestris (strain ATCC 33913 / DSM 3586 / NCPPB 528 / LMG 568 / P 25)

Class: Isoprenoid biosynthesis

Sub-pathway: isopentenyl diphosphate from 1-deoxy-D-xylulose 5-phosphate
Step 1 of 6: 1-deoxy-D-xylulose 5-phosphate reductoisomerase, gene dxr (XCC1367), UniProt Q8PAV9, EC 1.1.1.267
  1-deoxy-D-xylulose 5-phosphate + NADPH + H(+) => 2-C-methyl-D-erythritol 4-phosphate + NADP(+) [RHEA:13717]
  Cofactors: Mg(2+), Mn(2+)
  Evidence for the pathway: by sequence model
Step 2 of 6: 2-C-methyl-D-erythritol 4-phosphate cytidylyltransferase, gene ispD (XCC1702), UniProt Q8P9Z1, EC 2.7.7.60
  2-C-methyl-D-erythritol 4-phosphate + CTP + H(+) = 4-CDP-2-C-methyl-D-erythritol + diphosphate [RHEA:13429]
  Evidence for the pathway: by sequence model
Step 3 of 6: 4-diphosphocytidyl-2-C-methyl-D-erythritol kinase, gene ispE (XCC0871), UniProt Q8PC64, EC 2.7.1.148
  4-CDP-2-C-methyl-D-erythritol + ATP = 4-CDP-2-C-methyl-D-erythritol 2-phosphate + ADP + H(+) [RHEA:18437]
  Evidence for the pathway: by sequence model
Step 4 of 6: 2-C-methyl-D-erythritol 2,4-cyclodiphosphate synthase, gene ispF (XCC1703), UniProt Q8P9Z0, EC 4.6.1.12
  4-CDP-2-C-methyl-D-erythritol 2-phosphate = 2-C-methyl-D-erythritol 2,4-cyclic diphosphate + CMP [RHEA:23864]
  Cofactors: a divalent metal cation
  Function: Involved in the biosynthesis of isopentenyl diphosphate (IPP) and dimethylallyl diphosphate (DMAPP), two major building blocks of isoprenoid compounds. Catalyzes the conversion of 4-diphosphocytidyl-2-C-methyl-D-erythritol 2-phosphate (CDP-ME2P) to 2-C-methyl-D-erythritol 2,4-cyclodiphosphate (ME-CPP) with a corresponding release of cytidine 5-monophosphate (CMP).
  Evidence for the pathway: by sequence model
Step 5 of 6: 4-hydroxy-3-methylbut-2-en-1-yl diphosphate synthase (flavodoxin), gene ispG (XCC1781), UniProt Q8P9R7, EC 1.17.7.3
  (2E)-4-hydroxy-3-methylbut-2-enyl diphosphate + oxidized [flavodoxin] + H2O + 2 H(+) = 2-C-methyl-D-erythritol 2,4-cyclic diphosphate + reduced [flavodoxin] [RHEA:43604]
  Cofactors: [4Fe-4S] cluster
  Function: Converts 2C-methyl-D-erythritol 2,4-cyclodiphosphate (ME-2,4cPP) into 1-hydroxy-2-methyl-2-(E)-butenyl 4-diphosphate.
  Evidence for the pathway: by sequence model
Step 6 of 6: 4-hydroxy-3-methylbut-2-enyl diphosphate reductase, gene ispH (XCC1157), UniProt Q8PBG4, EC 1.17.7.4
  isopentenyl diphosphate + 2 oxidized [2Fe-2S]-[ferredoxin] + H2O = (2E)-4-hydroxy-3-methylbut-2-enyl diphosphate + 2 reduced [2Fe-2S]-[ferredoxin] + 2 H(+) [RHEA:24488]
  dimethylallyl diphosphate + 2 oxidized [2Fe-2S]-[ferredoxin] + H2O = (2E)-4-hydroxy-3-methylbut-2-enyl diphosphate + 2 reduced [2Fe-2S]-[ferredoxin] + 2 H(+) [RHEA:24825]
  Cofactors: [4Fe-4S] cluster
  Function: Catalyzes the conversion of 1-hydroxy-2-methyl-2-(E)-butenyl 4-diphosphate (HMBPP) into a mixture of isopentenyl diphosphate (IPP) and dimethylallyl diphosphate (DMAPP). Acts in the terminal step of the DOXP/MEP pathway for isoprenoid precursor biosynthesis.
  Evidence for the pathway: by sequence model
